Olfactory receptors-F13
Signalling relations curated in SPIKE. Organism: Homo sapiens.
Mass Import

- Family with members: OR13G1, OR13A1, OR13C2, OR13C5, OR13C9, OR13C8, OR13H1, OR13D1, OR13C3, OR13F1, OR13C4, OR13J1